Candidate Homo sapiens genes, from OCR of the figure and alias matching: GC, CA11, CA1, SLC9C1

Caption: Models of SLC9C1 gating by voltage and cAMP. a Cartoon depicting that SpSLC9C1 is active only when the voltage enables its activity. The VSD could gate exchange activity by providing access for ions to their binding sites either by removing a physical gate or by enhancing the binding affinity for uploading (non-accessible). Alternatively, in the resting state, ions have access to their binding sites, but the rocking mechanism is locked (non-rocking); voltage unlocks the rocking motion and thus allows switching between outward- and inward facing conformations. b Chemotactic signaling pathway in sea urchin sperm. Chemoattractant binding results in cGMP production and CNGK channel opening. The subsequent hyperpolarization activates SLC9C1. Alkalinization and cAMP production cooperate to open the CatSper channel. The intimate interaction between the exchanger and the soluble adenylate cyclase SACY is illustrated
Paper: The solute carrier SLC9C1 is a Na+/H+-exchanger gated by an S4-type voltage-sensor and cyclic-nucleotide binding. F. Windler, et al. Nat Commun. 2018;9:2809. PMC6052114, F7
Pathway figure: Models of SLC9C1 gating by voltage and cAMP
